Data on one enzyme class from the literature (BRENDA)
Reaction: 7 (S)-methylmalonyl-CoA + + 14 NADPH + 14 H+ = 7 CO2 + + 14 NADP+ + 7 CoA + 7 H2O

Passemar, C.; Arbués, A.; Malaga, W.; Mercier, I.; Moreau, F.; Lepourry, L.; Neyrolles, O.; Guilhot, C.; Astarie-Dequeker, C. Multiple deletions in the polyketide synthase gene repertoire of Mycobacterium tuberculosis reveal functional overlap of cell envelope lipids in host-pathogen interactions (2014), Cell. Microbiol., 16, 195-213 .
Organisms: Mycobacterium tuberculosis, Mycobacterium tuberculosis H37Rv
Function: malfunction (strains with a disruption of the pks2 gene do not synthesize sulfolipids) [Mycobacterium tuberculosis]

Sirakova, T.D.; Thirumala, A.K.; Dubey, V.S.; Sprecher, H.; Kolattukudy, P.E. The Mycobacterium tuberculosis pks2 gene encodes the synthase for the hepta- and octamethyl-branched fatty acids required for sulfolipid synthesis (2001), J. Biol. Chem., 276, 16833-16839 .
Organisms: Mycobacterium tuberculosis, Mycobacterium tuberculosis H37Rv
Function: malfunction (a pks2 gene disruption mutant is incapable of producing hepta- and octamethyl phthioceranic acids and hydroxyphthioceranic acids that are the major acyl constituents of sulfolipids. Consequently, the pks2 mutant does not produce sulfolipids) [Mycobacterium tuberculosis]

Goyal, R.; Das, A.; Singh, R.; Singh, P.; Korpole, S.; Sarkar, D. Phosphorylation of PhoP protein plays direct regulatory role in lipid biosynthesis of Mycobacterium tuberculosis (2011), J. Biol. Chem., 286, 45197-45208 .
Organisms: Mycobacterium tuberculosis, Mycobacterium tuberculosis H37Rv
Expression: up-regulated (phosphorylated PhoP protein directly stimulates transcription of the pks gene2) [Mycobacterium tuberculosis]

Bhatt, K.; Gurcha, S.S.; Bhatt, A.; Besra, G.S.; Jacobs, W.R. Two polyketide-synthase-associated acyltransferases are required for sulfolipid biosynthesis in Mycobacterium tuberculosis (2007), Microbiology, 153, 513-520 .
Organisms: Mycobacterium tuberculosis, Mycobacterium tuberculosis H37Rv
Function: metabolism (the enzyme synthesizes the methyl-branched fatty acyl components of sulfolipid-I) [Mycobacterium tuberculosis]

Gokhale, R.; Saxena, P.; Chopra, T.; Mohanty, D. Versatile polyketide enzymatic machinery for the biosynthesis of complex mycobacterial lipids (2007), Nat. Prod. Rep., 24, 267-277 .
Organisms: Mycobacterium tuberculosis
Natural substrates and products: 7 (S)-methylmalonyl-CoA + palmitoyl-[(hydroxy)phthioceranic acid synthase] + 14 NADPH + 14 H+ -> 7 CO2 + C37-phthioceranyl-[(hydroxy)phthioceranic acid synthase] + 14 NADP+ + 7 CoA + 7 H2O; 8 (S)-methylmalonyl-CoA + palmitoyl-[(hydroxy)phthioceranic acid synthase] + 16 NADPH + 16 H+ -> 8 CoA + C40-phthioceranyl-[(hydroxy)phthioceranic acid synthase] + 16 NADP+ + 8 CO2 + 8 H2O
Function: metabolism (the enzyme is required for sulfolipid biosynthesis and synthesizes phthioceronic acids and hydroxyphthioceronic acids as the major components of mycobacterial sulfolipids)

Zheng, D.; Schroeder, G.; Schroeder, J.; Hrazdina, G. Molecular and biochemical characterization of three aromatic polyketide synthase genes from Rubus idaeus (2001), Plant Mol. Biol., 46, 1-15 .
Organisms: no activity in Rubus idaeus

Enzyme: EC 2.3.1.287: phthioceranic/hydroxyphthioceranic acid synthase.
Synonyms: msl2, Pks2, polyketide synthase
MetaCyc pathways: mycobacterial sulfolipid biosynthesis
Passemar 2014, Names used: Pks2 [Mycobacterium tuberculosis]
Sirakova 2001, Names used: Pks2 [Mycobacterium tuberculosis]
Goyal 2011, Names used: Pks2 [Mycobacterium tuberculosis]
Bhatt 2007, Names used: Pks2 [Mycobacterium tuberculosis]; polyketide synthase [Mycobacterium tuberculosis]
Gokhale 2007, Names used: Pks2; polyketide synthase
Zheng 2001, Protein: cultivar Royalty